Influenza A - Homo sapiens (human)
KEGG pathway hsa05164
Organism: Homo sapiens (human) (Eukaryotes > Animals > Mammals > Primates)
Class: Human Diseases > Infectious disease: viral

Influenza is a contagious respiratory disease caused by influenza virus infection. Influenza A virus is responsible for both annual seasonal epidemics and periodic worldwide pandemics. Novel strains that cause pandemics arise from avian influenza virus by genetic reassortment among influenza viruses and two surface glycoproteins HA and NA form the basis of serologically distinct virus types. The innate immune system recognizes invaded virus through multiple mechanisms. Viral non-structural NS1 protein is a multifunctional virulence factor that interfere IFN-mediated antiviral response. It inhibits IFN production by blocking activation of transcription factors such as NF-kappa B and IRF3. NS1 further inhibits the activation of IFN-induced antiviral genes. PB1-F2 protein is another virulence factor that induce apoptosis of infected cells, which results in life-threatening bronchiolitis.

## Interactions and regulation
- DNAJB1 inhibits DNAJC3.
- DNAJC3 inhibits EIF2AK2.
- EIF2AK2 phosphorylates EIF2S1.
- TRIM25 activates RIGI by ubiquitination.
- RIGI activates MAVS.
- MAVS indirectly activates CHUK/IKBKB/IKBKG.
- MAVS activates TRAF3.
- CHUK/IKBKB/IKBKG phosphorylates NFKBIA/NFKBIB.
- NFKBIA/NFKBIB dissociates from NFKB1/RELA.
- NFKB1/RELA induces expression of IL1A/IL1B, IL6, IL12A/IL12B, TNF, CXCL8, CCL2, CCL5, CXCL10, ICAM1, IFNA1 group (IFNA1, IFNA2, IFNA4, IFNA5, IFNA6, IFNA7, IFNA8, IFNA10, IFNA13, IFNA14, IFNA16, IFNA17, IFNA21) and IFNB1.
- TRAF3 activates the complex of TBK1 + IKBKE.
- The complex of TBK1 + IKBKE activates IRF3 by phosphorylation.
- IRF3 induces expression of IFNA1 group and IFNB1.
- TLR4 activates TICAM1.
- TICAM1 indirectly activates CHUK/IKBKB/IKBKG.
- TLR7 activates MYD88.
- MYD88 activates IRAK4.
- IRAK4 activates CHUK/IKBKB and CHUK.
- CHUK is linked to IRF7 (relation type not given).
- IRF7 induces expression of IFNA1 group and IFNB1.
- CHUK/IKBKB phosphorylates NFKBIA/NFKBIB.
- TLR3 activates TICAM1.
- IFIH1 activates MAVS.
- CALCOCO2 inhibits TBK1.
- IFNA1 group activates IFNAR1/IFNAR2.
- IFNAR1/IFNAR2 binds JAK1/TYK2.
- JAK1/TYK2 activates STAT1/STAT2 by phosphorylation.
- STAT1/STAT2 binds IRF9.
- IRF9 induces expression of MX1/MX2, OAS1/OAS2/OAS3, ADAR and PML.
- IFNB1 activates IFNAR1/IFNAR2.
- IFNG activates IFNGR1/IFNGR2.
- IFNGR1/IFNGR2 binds JAK1/JAK2.
- JAK1/JAK2 activates STAT1 by phosphorylation.
- SOCS3 inhibits STAT1/STAT2.
- TNFSF10 activates TNFRSF10B/TNFRSF10A.
- TNFRSF10B/TNFRSF10A activates the complex of FADD + TRADD.
- The complex of FADD + TRADD activates CASP8.
- CASP8 activates BID and CASP3.
- BID activates BAX and BAK1.
- BAK1 activates CYCS.
- CYCS activates CASP9.
- CASP9 activates CASP3.
- BAX activates CYCS.
- CASP1 indirectly activates IL1B, IL18 and IL33.
- PIK3CA group (PIK3CA, PIK3CB, PIK3CD, PIK3R1, PIK3R2, PIK3R3, P3R3URF-PIK3R3) activates Phosphatidylinositol-3,4,5-trisphosphate.
- Phosphatidylinositol-3,4,5-trisphosphate activates AKT3/AKT1/AKT2.
- CIITA induces expression of HLA-DMA group (HLA-DMA, HLA-DMB, HLA-DOA, HLA-DOB, HLA-DPA1, HLA-DPB1, HLA-DQA1, HLA-DQA2, HLA-DQB1, HLA-DQB2, HLA-DRA, HLA-DRB1, HLA-DRB3, HLA-DRB4, HLA-DRB5).
- FASLG activates FAS.
- FAS activates the complex of FADD + TRADD.
- RSAD2 inhibits FDPS.
- APAF1 activates CASP9.
- PRKCA indirectly activates RAF1.
- RAF1 activates MAP2K1/MAP2K2 by phosphorylation.
- MAP2K1/MAP2K2 activates MAPK1/MAPK3 by phosphorylation.

## Genes
- AKT3 (10000): AKT serine/threonine kinase 3 [K04456; EC 2.7.11.1]
- BCL2L2-PABPN1 (100529063): BCL2L2-PABPN1 readthrough [K14396]
- CDK4 (1019): cyclin dependent kinase 4 [K02089; EC 2.7.11.22]
- CDK6 (1021): cyclin dependent kinase 6 [K02091; EC 2.7.11.22]
- CALCOCO2 (10241): calcium binding and coiled-coil domain 2 [K21348]
- ADAR (103): adenosine deaminase RNA specific [K12968; EC 3.5.4.37]
- IRF9 (10379): interferon regulatory factor 9 [K04693]
- NXF1 (10482): nuclear RNA export factor 1 [K14284]
- CPSF4 (10898): cleavage and polyadenylation specific factor 4 [K14404]
- P3R3URF-PIK3R3 (110117499): P3R3URF-PIK3R3 readthrough [K02649]
- HNRNPUL1 (11100): heterogeneous nuclear ribonucleoprotein U like 1 [K15047]
- NLRP3 (114548): NLR family pyrin domain containing 3 [K12800]
- CHUK (1147): component of inhibitor of nuclear factor kappa B kinase complex [K04467; EC 2.7.11.10]
- CREBBP (1387): CREB binding lysine acetyltransferase [K04498; EC 2.3.1.48]
- TICAM1 (148022): TIR domain containing adaptor molecule 1 [K05842]
- EIF2S1 (1965): eukaryotic translation initiation factor 2 subunit alpha [K03237]
- EP300 (2033): EP300 lysine acetyltransferase [K04498; EC 2.3.1.48]
- AKT1 (207): AKT serine/threonine kinase 1 [K04456; EC 2.7.11.1]
- AKT2 (208): AKT serine/threonine kinase 2 [K04456; EC 2.7.11.1]
- FDPS (2224): farnesyl diphosphate synthase [K00787; EC 2.5.1.1, 2.5.1.10]
- TPSD1 (23430): tryptase delta 1 [K01340; EC 3.4.21.59]
- RIGI (23586): RNA sensor RIG-I [K12646; EC 5.6.2.6]
- KPNA6 (23633): karyopherin subunit alpha 6 [K15042]
- SLC25A4 (291): solute carrier family 25 member 4 [K05863]
- NXT1 (29107): nuclear transport factor 2 like export factor 1 [K14285]
- PYCARD (29108): PYD and CARD domain containing [K12799]
- TBK1 (29110): TANK binding kinase 1 [K05410; EC 2.7.11.10]
- SLC25A5 (292): solute carrier family 25 member 5 [K05863]
- SLC25A6 (293): solute carrier family 25 member 6 [K05863]
- HLA-DMA (3108): major histocompatibility complex, class II, DM alpha [K06752]
- HLA-DMB (3109): major histocompatibility complex, class II, DM beta [K06752]
- HLA-DOA (3111): major histocompatibility complex, class II, DO alpha [K06752]
- HLA-DOB (3112): major histocompatibility complex, class II, DO beta [K06752]
- HLA-DPA1 (3113): major histocompatibility complex, class II, DP alpha 1 [K06752]
- HLA-DPB1 (3115): major histocompatibility complex, class II, DP beta 1 [K06752]
- HLA-DQA1 (3117): major histocompatibility complex, class II, DQ alpha 1 [K06752]
- HLA-DQA2 (3118): major histocompatibility complex, class II, DQ alpha 2 [K06752]
- HLA-DQB1 (3119): major histocompatibility complex, class II, DQ beta 1 [K06752]
- HLA-DQB2 (3120): major histocompatibility complex, class II, DQ beta 2 [K06752]
- HLA-DRA (3122): major histocompatibility complex, class II, DR alpha [K06752]
- HLA-DRB1 (3123): major histocompatibility complex, class II, DR beta 1 [K06752]
- HLA-DRB3 (3125): major histocompatibility complex, class II, DR beta 3 [K06752]
- HLA-DRB4 (3126): major histocompatibility complex, class II, DR beta 4 [K06752]
- HLA-DRB5 (3127): major histocompatibility complex, class II, DR beta 5 [K06752]
- APAF1 (317): apoptotic peptidase activating factor 1 [K02084]
- DNAJB1 (3337): DnaJ heat shock protein family (Hsp40) member B1 [K09507]
- ICAM1 (3383): intercellular adhesion molecule 1 [K06490]
- IFNA1 (3439): interferon alpha 1 [K05414]
- IFNA2 (3440): interferon alpha 2 [K05414]
- IFNA4 (3441): interferon alpha 4 [K05414]
- IFNA5 (3442): interferon alpha 5 [K05414]
- IFNA6 (3443): interferon alpha 6 [K05414]
- IFNA7 (3444): interferon alpha 7 [K05414]
- IFNA8 (3445): interferon alpha 8 [K05414]
- IFNA10 (3446): interferon alpha 10 [K05414]
- IFNA13 (3447): interferon alpha 13 [K05414]
- IFNA14 (3448): interferon alpha 14 [K05414]
- IFNA16 (3449): interferon alpha 16 [K05414]
- IFNA17 (3451): interferon alpha 17 [K05414]
- IFNA21 (3452): interferon alpha 21 [K05414]
- IFNAR1 (3454): interferon alpha and beta receptor subunit 1 [K05130]
- IFNAR2 (3455): interferon alpha and beta receptor subunit 2 [K05131]
- IFNB1 (3456): interferon beta 1 [K05415]
- IFNG (3458): interferon gamma [K04687]
- IFNGR1 (3459): interferon gamma receptor 1 [K05132]
- IFNGR2 (3460): interferon gamma receptor 2 [K05133]
- FAS (355): Fas cell surface death receptor [K04390]
- IKBKB (3551): inhibitor of nuclear factor kappa B kinase subunit beta [K07209; EC 2.7.11.10]
- IL1A (3552): interleukin 1 alpha [K04383]
- IL1B (3553): interleukin 1 beta [K04519]
- FASLG (356): Fas ligand [K04389]
- IL6 (3569): interleukin 6 [K05405]
- CXCL8 (3576): C-X-C motif chemokine ligand 8 [K10030]
- IL12A (3592): interleukin 12A [K05406]
- IL12B (3593): interleukin 12B [K05425]
- IL18 (3606): interleukin 18 [K05482]
- CXCL10 (3627): C-X-C motif chemokine ligand 10 [K12671]
- IRF3 (3661): interferon regulatory factor 3 [K05411]
- IRF7 (3665): interferon regulatory factor 7 [K09447]
- JAK1 (3716): Janus kinase 1 [K11217; EC 2.7.10.2]
- JAK2 (3717): Janus kinase 2 [K04447; EC 2.7.10.2]
- KPNA1 (3836): karyopherin subunit alpha 1 [K23940]
- KPNA2 (3838): karyopherin subunit alpha 2 [K15043]
- KPNA5 (3841): karyopherin subunit alpha 5 [K15042]
- PABPN1L (390748): PABPN1 like, cytoplasmic [K14396]
- KPNA7 (402569): karyopherin subunit alpha 7 [K15043]
- CIITA (4261): class II major histocompatibility complex transactivator [K08060; EC 2.7.11.1]
- MX1 (4599): MX dynamin like GTPase 1 [K14754]
- MX2 (4600): MX dynamin like GTPase 2 [K14754]
- MYD88 (4615): MYD88 innate immune signal transduction adaptor [K04729]
- NFKB1 (4790): nuclear factor kappa B subunit 1 [K02580]
- NFKBIA (4792): NFKB inhibitor alpha [K04734]
- NFKBIB (4793): NFKB inhibitor beta [K02581]
- NUP98 (4928): nucleoporin 98 and 96 precursor [K14297]
- OAS1 (4938): 2'-5'-oligoadenylate synthetase 1 [K14216; EC 2.7.7.84]
- OAS2 (4939): 2'-5'-oligoadenylate synthetase 2 [K14216; EC 2.7.7.84]
- OAS3 (4940): 2'-5'-oligoadenylate synthetase 3 [K14216; EC 2.7.7.84]
- IRAK4 (51135): interleukin 1 receptor associated kinase 4 [K04733; EC 2.7.11.1]
- TLR7 (51284): toll like receptor 7 [K05404]
- PIK3CA (5290): phosphatidylinositol-4,5-bisphosphate 3-kinase catalytic subunit alpha [K00922; EC 2.7.1.153]
- PIK3CB (5291): phosphatidylinositol-4,5-bisphosphate 3-kinase catalytic subunit beta [K00922; EC 2.7.1.153]
- PIK3CD (5293): phosphatidylinositol-4,5-bisphosphate 3-kinase catalytic subunit delta [K00922; EC 2.7.1.153]
- PIK3R1 (5295): phosphoinositide-3-kinase regulatory subunit 1 [K02649]
- PIK3R2 (5296): phosphoinositide-3-kinase regulatory subunit 2 [K02649]
- PLG (5340): plasminogen [K01315; EC 3.4.21.7]
- PML (5371): PML nuclear body scaffold [K10054; EC 2.3.2.-]
- CYCS (54205): cytochrome c, somatic [K08738]
- PRKCA (5578): protein kinase C alpha [K02677; EC 2.7.11.13]
- PRKCB (5579): protein kinase C beta [K02677, K19662; EC 2.7.11.13, 2.7.11.13]
- NXT2 (55916): nuclear transport factor 2 like export factor 2 [K14285]
- MAPK1 (5594): mitogen-activated protein kinase 1 [K04371; EC 2.7.11.24]
- MAPK3 (5595): mitogen-activated protein kinase 3 [K04371; EC 2.7.11.24]
- NXF3 (56000): nuclear RNA export factor 3 [K14284]
- NXF2 (56001): nuclear RNA export factor 2 [K14284]
- MAP2K1 (5604): mitogen-activated protein kinase kinase 1 [K04368; EC 2.7.12.2]
- MAP2K2 (5605): mitogen-activated protein kinase kinase 2 [K04369; EC 2.7.12.2]
- EIF2AK2 (5610): eukaryotic translation initiation factor 2 alpha kinase 2 [K16195; EC 2.7.11.1]
- DNAJC3 (5611): DnaJ heat shock protein family (Hsp40) member C3 [K09523]
- PRSS1 (5644): serine protease 1 [K01312; EC 3.4.21.4]
- PRSS2 (5645): serine protease 2 [K01312; EC 3.4.21.4]
- PRSS3 (5646): serine protease 3 [K01312; EC 3.4.21.4]
- TMPRSS4 (56649): transmembrane serine protease 4 [K09635; EC 3.4.21.-]
- MAVS (57506): mitochondrial antiviral signaling protein [K12648]
- BAK1 (578): BCL2 antagonist/killer 1 [K14021]
- BAX (581): BCL2 associated X, apoptosis regulator [K02159]
- RAF1 (5894): Raf-1 proto-oncogene, serine/threonine kinase [K04366; EC 2.7.11.1]
- RELA (5970): RELA proto-oncogene, NF-kB subunit [K04735]
- ACTB (60): actin beta [K05692]
- RNASEL (6041): ribonuclease L [K01165]
- CCL2 (6347): C-C motif chemokine ligand 2 [K14624]
- CCL5 (6352): C-C motif chemokine ligand 5 [K12499]
- BID (637): BH3 interacting domain death agonist [K04726]
- IFIH1 (64135): interferon induced with helicase C domain 1 [K12647; EC 5.6.2.6]
- CPSF4L (642843): cleavage and polyadenylation specific factor 4 like [K14404]
- TPSB2 (64499): tryptase beta 2 [K01340; EC 3.4.21.59]
- STAT1 (6772): signal transducer and activator of transcription 1 [K11220]
- STAT2 (6773): signal transducer and activator of transcription 2 [K11221]
- TLR3 (7098): toll like receptor 3 [K05401]
- TLR4 (7099): toll like receptor 4 [K10160]
- ACTG1 (71): actin gamma 1 [K05692]
- TMPRSS2 (7113): transmembrane serine protease 2 [K09633; EC 3.4.21.122]
- TNF (7124): tumor necrosis factor [K03156]
- TNFRSF1A (7132): TNF receptor superfamily member 1A [K03158]
- TPSAB1 (7177): tryptase alpha/beta 1 [K01340; EC 3.4.21.59]
- TRAF3 (7187): TNF receptor associated factor 3 [K03174]
- NXF2B (728343): nuclear RNA export factor 2B [K14284]
- TYK2 (7297): tyrosine kinase 2 [K11219; EC 2.7.10.2]
- VDAC1 (7416): voltage dependent anion channel 1 [K05862]
- XPO1 (7514): exportin 1 [K14290]
- TRIM25 (7706): tripartite motif containing 25 [K10652; EC 2.3.2.27]
- NLRX1 (79671): NLR family member X1 [K12653]
- PABPN1 (8106): poly(A) binding protein nuclear 1 [K14396]
- CASP1 (834): caspase 1 [K01370; EC 3.4.22.36]
- SLC25A31 (83447): solute carrier family 25 member 31 [K05863]
- CASP3 (836): caspase 3 [K02187; EC 3.4.22.56]
- CASP8 (841): caspase 8 [K04398; EC 3.4.22.61]
- CASP9 (842): caspase 9 [K04399; EC 3.4.22.62]
- RAE1 (8480): ribonucleic acid export 1 [K14298]
- PIK3R3 (8503): phosphoinositide-3-kinase regulatory subunit 3 [K02649]
- IKBKG (8517): inhibitor of nuclear factor kappa B kinase regulatory subunit gamma [K07210]
- TRADD (8717): TNFRSF1A associated via death domain [K03171]
- TNFSF10 (8743): TNF superfamily member 10 [K04721]
- RAB11A (8766): RAB11A, member RAS oncogene family [K07904]
- FADD (8772): Fas associated via death domain [K02373]
- TNFRSF10B (8795): TNF receptor superfamily member 10b [K04722]
- TNFRSF10A (8797): TNF receptor superfamily member 10a [K04722]
- CCND3 (896): cyclin D3 [K10152]
- SOCS3 (9021): suppressor of cytokine signaling 3 [K04696]
- IL33 (90865): interleukin 33 [K12967]
- RSAD2 (91543): radical S-adenosyl methionine domain containing 2 [K15045]
- RAB11B (9230): RAB11B, member RAS oncogene family [K07905]
- TMPRSS11D (9407): transmembrane serine protease 11D [K09641; EC 3.4.21.-]
- IKBKE (9641): inhibitor of nuclear factor kappa B kinase subunit epsilon [K07211; EC 2.7.11.10]

## Compounds on the reference map, across all species
Hydrogen peroxide; H+; Phosphatidylinositol-3,4,5-trisphosphate

## Network elements
- IAV NS1 to oligoadenylate synthetase (OAS)/RNase L pathway (N00724): NS1 -| OAS
- IAV NS1 to PKR-eIF2alpha signaling pathway (N00725): NS1 -| EIF2AK2
- IAV NP to PKR-eIF2alpha signaling pathway (N00726): NP -| DNAJB1 -| DNAJC3 -| EIF2AK2
- IAV NS1 to RIG-I-like receptor signaling pathway (N00727): NS1 -| TRIM25 -> RIGI
- IAV NS1 to RIG-I-like receptor signaling pathway (N00728): NS1 -| RIGI
- IAV NS1 to RIG-I-like receptor signaling pathway (N00729): NS1 -| IRF3
- IAV NS1 to RIG-I-like receptor signaling pathway (N00730): NS1 -| NFKB
- IAV PB1-F2/PB2 to RIG-I-like receptor signaling pathway (N00732): (PB1F2,PB2) -| MAVS
- IAV PB1-F2/PB2 to RIG-I-like receptor signaling pathway (N00734): (PB1F2+CALCOCO2) -| (TBK1+IKBKE)
- IAV NS1 to PI3K signaling pathway (N00736): NS1 -> PI3K
- IAV NS1 to IFN signaling pathway (N00738): NS1 -> SOCS3 -| (STAT1+STAT2+IRF9)
- IAV M2 to cell cycle G1/S (N00741): M2 -| CCND3
- IAV NS1 to NLRP3 inflammasome signaling pathway (N00743): NS1 -| (NLRP3+PYCARD)
- IAV HA to ERK signaling pathway (N00744): HA -> PRKCA -> RAF
- IAV PB1-F2 to intrinsic apoptotic pathway (N00745): PB1F2 == (VDAC1+SLC25A6) -> CYCS
- IAV NS1 to nuclear export of mRNA (N00746): NS1 -| (NXF1+NXT1+HNRNPUL1+RAE1)

## Diseases
- Influenza (H00398)
- Avian influenza; Bird flu; H5N1 flu (H00399)

## Drugs
- Zapnometinib (USAN/INN)

## Related pathways
- Terpenoid backbone biosynthesis; Nucleocytoplasmic transport; mRNA surveillance pathway; MAPK signaling pathway; Cell cycle; Endocytosis; Apoptosis; Toll-like receptor signaling pathway; NOD-like receptor signaling pathway; RIG-I-like receptor signaling pathway; JAK-STAT signaling pathway; Viral myocarditis

## References
- Edinger TO et al. Entry of influenza A virus: host factors and antiviral targets. J Gen Virol 95:263-77 (2014) doi:10.1099/vir.0.059477-0
- Kido H et al. Host envelope glycoprotein processing proteases are indispensable for entry into human cells by seasonal and highly pathogenic avian influenza viruses. J Mol Genet Med 3:167-75 (2008)
- Ramakrishnan B et al. A Structural and Mathematical Modeling Analysis of the Likelihood of Antibody-Dependent Enhancement in Influenza. Trends Microbiol 24:933-943 (2016) doi:10.1016/j.tim.2016.09.003
- Thanh TT et al. Human H5N1 influenza: current insight into pathogenesis. Int J Biochem Cell Biol 40:2671-4 (2008) doi:10.1016/j.biocel.2008.05.019
- Michael P et al. Influenza A induced cellular signal transduction pathways. J Thorac Dis 5 Suppl 2:S132-41 (2013) doi:10.3978/j.issn.2072-1439.2013.07.42
- Hale BG et al. Innate immune evasion strategies of influenza viruses. Future Microbiol 5:23-41 (2010) doi:10.2217/fmb.09.108
- Sharma K et al. Influenza A virus nucleoprotein exploits Hsp40 to inhibit PKR activation. PLoS One 6:e20215 (2011) doi:10.1371/journal.pone.0020215
- Ehrhardt C et al. Interplay between influenza A virus and the innate immune signaling. Microbes Infect 12:81-7 (2010) doi:10.1016/j.micinf.2009.09.007
- van de Sandt CE et al. Evasion of influenza A viruses from innate and adaptive immune responses. Viruses 4:1438-76 (2012) doi:10.3390/v4091438
- Long JS et al. Host and viral determinants of influenza A virus species specificity. Nat Rev Microbiol 17:67-81 (2019) doi:10.1038/s41579-018-0115-z
- Chen X et al. Host Immune Response to Influenza A Virus Infection. Front Immunol 9:320 (2018) doi:10.3389/fimmu.2018.00320
- Lu X et al. The PI3K/Akt pathway inhibits influenza A virus-induced Bax-mediated apoptosis by negatively regulating the JNK pathway via ASK1. J Gen Virol 91:1439-49 (2010) doi:10.1099/vir.0.018465-0
- Ichinohe T et al. Innate sensors of influenza virus: clues to developing better intranasal vaccines. Expert Rev Vaccines 7:1435-45 (2008) doi:10.1586/14760584.7.9.1435
- Le Sage V et al. Adapting the Stress Response: Viral Subversion of the mTOR Signaling Pathway. Viruses 8:E152 (2016) doi:10.3390/v8060152
- Fan Y et al. Breaking Bad: How Viruses Subvert the Cell Cycle. Front Cell Infect Microbiol 8:396 (2018) doi:10.3389/fcimb.2018.00396
- Varga ZT and Palese P. The influenza A virus protein PB1-F2: killing two birds with one stone? Virulence 2:542-6 (2011) doi:10.4161/viru.2.6.17812
- Atkin-Smith GK et al. The induction and consequences of Influenza A virus-induced cell death. Cell Death Dis 9:1002 (2018) doi:10.1038/s41419-018-1035-6
- Nogales A et al. Modulation of Innate Immune Responses by the Influenza A NS1 and PA-X Proteins. Viruses 10:E708 (2018) doi:10.3390/v10120708
- Dai X et al. Host cellular signaling induced by influenza virus. Sci China Life Sci 54:68-74 (2011) doi:10.1007/s11427-010-4116-z
- Li J et al. Nucleocytoplasmic shuttling of influenza A virus proteins. Viruses 7:2668-82 (2015) doi:10.3390/v7052668
- Dou D et al. Influenza A Virus Cell Entry, Replication, Virion Assembly and Movement. Front Immunol 9:1581 (2018) doi:10.3389/fimmu.2018.01581
- Paterson D and Fodor E. Emerging roles for the influenza A virus nuclear export protein (NEP). PLoS Pathog 8:e1003019 (2012) doi:10.1371/journal.ppat.1003019
